High-throughput cluster 0
Organism: Saccharomyces cerevisiae S288C
Source: YHTP2008, clusters from affinity purification and mass spectrometry

Subunits:
- ARX1
- BFR1
- BRX1
- BUD20
- CIC1
- DBP10
- DBP2
- DBP7
- DBP9
- DCW1
- DED1
- DRS1
- EBP2
- ERB1
- FAR3
- FPR4
- FUN12
- HAS1
- IMD3
- IPI1
- IPI2
- IPI3
- ISA2
- KRE33
- KTR3
- LOC1
- MAK21
- MAK5
- MDN1
- MIS1
- MRT4
- NIP7
- NOC2
- NOC3
- NOG1
- NOG2
- NOP1
- NOP12
- NOP13
- NOP15
- NOP2
- NOP4
- NOP7
- NSA1
- NSA2
- NUG1
- PUF4
- PUF6
- PWP1
- RIB7
- RLP7
- RPF1
- RPF2
- RPL10
- RPL11A
- RPL11B
- RPL12A
- RPL12B
- RPL13A
- RPL13B
- RPL14A
- RPL14B
- RPL15A
- RPL16A
- RPL16B
- RPL17A
- RPL17B
- RPL18A
- RPL18B
- RPL19B
- RPL1A
- RPL1B
- RPL20A
- RPL20B
- RPL21A
- RPL24A
- RPL25
- RPL26A
- RPL26B
- RPL27A
- RPL27B
- RPL28
- RPL2B
- RPL3
- RPL30
- RPL31A
- RPL31B
- RPL32
- RPL33A
- RPL33B
- RPL35B
- RPL36A
- RPL37A
- RPL38
- RPL42B
- RPL4A
- RPL4B
- RPL5
- RPL6A
- RPL6B
- RPL7A
- RPL7B
- RPL8A
- RPL8B
- RPL9A
- RPL9B
- RPP0
- RPP1A
- RPP2A
- RPP2B
- RPS11A
- RPS11B
- RPS13
- RPS14A
- RPS14B
- RPS15
- RPS16A
- RPS16B
- RPS17B
- RPS18A
- RPS19B
- RPS1A
- RPS1B
- RPS2
- RPS20
- RPS22A
- RPS22B
- RPS23A
- RPS24A
- RPS24B
- RPS25A
- RPS26A
- RPS3
- RPS4A
- RPS4B
- RPS5
- RPS6A
- RPS6B
- RPS7A
- RPS7B
- RPS8A
- RPS8B
- RPS9B
- RRP1
- RRP12
- RRP5
- RRS1
- SBE2
- SBP1
- SDA1
- SIK1
- SNU13
- SPB1
- SPB4
- STM1
- TCM10
- TIF6
- UTP22
- YAR1
- YBR084CA
- YBR159W
- YCR072C
- YFR031CA
- YFR032CA
- YGR126W
- YGR272C
- YHR029C
- YJR094WA
- YLL023C
- YLL034C
- YLR287C
- YLR287CA
- YOR252W
- YPL009C
- YPL249CA
- YTM1

Related known complex: cytoplasmic ribosomal small subunit; cytoplasmic ribosomal large subunit